Organism: Caulobacter sp. (strain K31)

Member: Glycerol-3-phosphate dehydrogenase [NAD(P)+], gene gpsA (Caul_0116), UniProt B0T285, EC 1.1.1.94
  dihydroxyacetone phosphate + NADH + H(+) => sn-glycerol 3-phosphate + NAD(+) [RHEA:11092]
  dihydroxyacetone phosphate + NADPH + H(+) => sn-glycerol 3-phosphate + NADP(+) [RHEA:11096]
  Location: Cytoplasm
  Function: Catalyzes the reduction of the glycolytic intermediate dihydroxyacetone phosphate (DHAP) to sn-glycerol 3-phosphate (G3P), the key precursor for phospholipid synthesis.
  Evidence for the pathway: by sequence model

Pathway: glycerophospholipid metabolism (membrane lipid metabolism) in Caulobacter sp. (strain K31).
